MNXR113899: quinol:coenzyme-F420 oxidoreductase

Reaction: coenzyme gamma-F420-2 + a quinol = 1,5-dihydrocoenzyme F420 + Quinone
Not balanced or not checked.
Compounds:
- coenzyme gamma-F420-2 (MNXM1364225; chebi:16848), C29H36N5O18P, charge 0, SMILES C[C@H](OP(=O)(O)OC[C@@H](O)[C@@H](O)[C@@H](O)CN1C2=CC(O)=CC=C2C=C2C(=O)NC(=O)N=C21)C(=O)N[C@@H](CCC(=O)N[C@@H](CCC(=O)O)C(=O)O)C(=O)O
- a quinol (MNXM4100; metacycM:Reduced-Quinones), C6H2O2*4, charge 0, SMILES [*]C1=C([*])C(O)=C([*])C([*])=C1O
- 1,5-dihydrocoenzyme F420 (MNXM1370084; chebi:15823), C29H38N5O18P, charge 0, SMILES C[C@H](OP(=O)(O)OC[C@@H](O)[C@@H](O)[C@@H](O)CN1C2=C(C=CC(O)=C2)CC2=C1NC(=O)NC2=O)C(=O)N[C@@H](CCC(=O)N[C@@H](CCC(=O)O)C(=O)O)C(=O)O
- Quinone (MNXM1776; keggC:C15602)
EC numbers: 1.1.98.4 (F420H2:quinone oxidoreductase)

The same reaction in each source database:
- KEGG R10572 (quinol:coenzyme-F420 oxidoreductase): Hydroquinone + Coenzyme F420 <=> Quinone + Reduced coenzyme F420
